An enzyme class
Reactions measured:
- ATP + Coenzyme A + Acetate <-> Diphosphate + AMP + Acetyl-CoA
- ATP + Coenzyme A + Propanoate <-> Diphosphate + AMP + Propanoyl-CoA
- Coenzyme A + Propinol adenylate <-> AMP + Propanoyl-CoA
- ATP + Coenzyme A + Butanoate <-> Diphosphate + AMP + Butanoyl-CoA
- ATP + Propanoate <-> Diphosphate + Propinol adenylate
- ATP + Coenzyme A + Acrylate <-> Diphosphate + AMP + Acryloyl-CoA

EC 6.2.1.17, propionate---CoA ligase (SABIO-RK enzyme)
Other names: propanoate:CoA ligase (AMP-forming); propionyl-CoA synthetase
Class: Ligases > Forming carbon-sulfur bonds > Acid--thiol ligases